PAU8 (SGD:S000002142)
GO-CAM causal activity model. Organism: Saccharomyces cerevisiae S288C.

Annotated activities:
- PAU8 has no recorded molecular function [no data found: GO_REF:0000015]
- PAU8 acts in ascospore formation [high throughput mutant phenotypic: PMID 12586695]
Other statements:
- PAU8 has no recorded location [no data found: GO_REF:0000015]